An enzyme

Reaction
GDP-beta-L-fucose + beta-D-galactosyl-(1->4)-N-acetyl-D-glucosaminyl-R = GDP + beta-D-galactosyl-(1->4)-[alpha-L-fucosyl-(1->3)]-N-acetyl-D-glucosaminyl-R

Reactions in KEGG
GDP-L-fucose + VI2Fuc-nLc6 <=> GDP + G00081 (R06076)
GDP-L-fucose + IV2Fuc-nLc4Cer <=> GDP + III3,IV2Fuc-nLc4Cer (R06095)
GDP-L-fucose + G00085 <=> GDP + G00086 (R06224)
GDP-L-fucose + G00081 <=> GDP + Trifucosyl Lewis y (R06227)
GDP-L-fucose + nLc6Cer <=> GDP + III3Fuc-nLc6Cer (R06230)
GDP-L-fucose + beta-D-Galactosyl-(1->4)-N-acetyl-beta-D-glucosaminyl-R <=> GDP + beta-D-Galactosyl-(1->4)-[alpha-L-fucosyl-(1->3)]-N-acetyl-D-glucosaminyl-R (R03519)
GDP-L-fucose + G00103 <=> GDP + G00104 (R05904)
GDP-L-fucose + Paragloboside <=> GDP + III3Fuc-nLc4Cer (R06025)
GDP-L-fucose + nLc6Cer <=> GDP + V3Fuc-nLc6Cer (R06038)
GDP-L-fucose + nLc8Cer <=> GDP + G00084 (R06039)
GDP-L-fucose + V3Fuc-nLc6Cer <=> GDP + V3Fuc,III3Fuc-nLc6Cer (R06221)
GDP-L-fucose + G00084 <=> GDP + G00085 (R06222)

Substrates
GDP-beta-L-fucose; beta-D-galactosyl-(1->4)-N-acetyl-D-glucosaminyl-R

Products
GDP; beta-D-galactosyl-(1->4)-[alpha-L-fucosyl-(1->3)]-N-acetyl-D-glucosaminyl-R

Pathways
Mannose type O-glycan biosynthesis (map00515)
Glycosphingolipid biosynthesis - lacto and neolacto series (map00601)
Glycosphingolipid biosynthesis - globo and isoglobo series (map00603)
Metabolic pathways (map01100)

Name of this enzyme: 4-galactosyl-N-acetylglucosaminide 3-alpha-L-fucosyltransferase
EC 2.4.1.152
Class: Transferases > Glycosyltransferases > Hexosyltransferases
Systematic name: GDP-beta-L-fucose:beta-D-galactosyl-(1->4)-N-acetyl-D-glucosaminyl-R 3-alpha-L-fucosyltransferase (configuration-inverting)
Also called: Lewis-negative alpha-3-fucosyltransferase; plasma alpha-3-fucosyltransferase; guanosine diphosphofucose-glucoside alpha1->3-fucosyltransferase; galactoside 3-fucosyltransferase; GDP-L-fucose:1,4-beta-D-galactosyl-N-acetyl-D-glucosaminyl-R 3-L-fucosyltransferase; GDP-beta-L-fucose:1,4-beta-D-galactosyl-N-acetyl-D-glucosaminyl-R 3-L-fucosyltransferase; GDP-beta-L-fucose:1,4-beta-D-galactosyl-N-acetyl-D-glucosaminyl-R 3-alpha-L-fucosyltransferase; GDP-beta-L-fucose:(1->4)-beta-D-galactosyl-N-acetyl-D-glucosaminyl-R 3-alpha-L-fucosyltransferase

Comment
Normally acts on a glycoconjugate where R (see reaction) is a glycoprotein or glycolipid. This enzyme fucosylates on O-3 of an N-acetylglucosamine that carries a galactosyl group on O-4, unlike EC 2.4.1.65, 3-galactosyl-N-acetylglucosaminide 4-alpha-L-fucosyltransferase, which fucosylates on O-4 of an N-acetylglucosamine that carries a galactosyl group on O-3.

Orthologs
alpha(1,3/1,4) fucosyltransferase (fucT, K20151)
4-galactosyl-N-acetylglucosaminide 3-alpha-L-fucosyltransferase (FUT9, K03663): human FUT9

History
EC 2.4.1.152 created 1984, modified 2002, modified 2019

References
Johnson PH et al. Human salivary fucosyltransferases : evidence for two distinct alpha-3-L-fucosyltransferase activities one or which is associated with the Lewis blood group Le gene. Biochem Biophys Res Commun 100:1611-8 (1981) PMID:7295318
Schachter H et al. Glycosyltransferases involved in elongation of N-glycosidically linked oligosaccharides of the complex or N-acetyllactosamine type. Methods Enzymol 98:98-134 (1983) PMID:6366476
Ma B et al. C-terminal amino acids of Helicobacter pylori alpha1,3/4 fucosyltransferases determine type I and type II transfer. J Biol Chem 278:21893-900 (2003) PMID:12676935
